Tucatinib Drug Metabolism (SMP0130878, PW132546)

Organism: Homo sapiens
Category: Metabolic

Description
Tucatinib is a drug that is not metabolized by the human body as determined by current research and biotransformer analysis. Tucatinib passes through the liver and is then excreted from the body mainly through the kidney.

Proteins
Solute carrier organic anion transporter family member 1B1 (SLCO1B1, Q9Y6L6)

Compounds and other labels in the diagram
Liver

References
PMID 29126136, PMID 10358072, PMID 10601278, PMID 10644574